SBML model, repository PhilippStaedter/Bachelor-Thesis: fernandez1

Organism: Rattus norvegicus

Compartments: Spine (size 1e-15) GO:0043197

Species
- AMP: initial 0; CHEBI:16027
- CDK5: initial 2e-07; UniProt Q03114 Cdk5
- CK1: initial 1.66e-07; UniProt Q99PS2
- CK1P: initial 0; UniProt Q99PS2
- CK1P_PP2B: initial 0; UniProt Q99PS2
- Ca: initial 0; CHEBI:29108
- D: initial 4.98e-06; UniProt Q9UD71 PPP1R1B
- D137: initial 0; UniProt Q9UD71 PPP1R1B
- D137_CDK5: initial 0; UniProt Q03114 Cdk5; UniProt Q9UD71 PPP1R1B
- D137_PKA: initial 0; UniProt Q9UD71 PPP1R1B
- D137_PP2C: initial 0; UniProt Q9UD71 PPP1R1B; InterPro IPR015655
- D34: initial 0; UniProt Q9UD71 PPP1R1B
- D34:137: symbol D34_137; initial 0; UniProt Q9UD71 PPP1R1B
- D34:137_CDK5: symbol D34_137_CDK5; initial 0; UniProt Q03114 Cdk5; UniProt Q9UD71 PPP1R1B
- D34:137_PP2B: symbol D34_137_PP2B; initial 0; UniProt Q9UD71 PPP1R1B
- D34:137_PP2C: symbol D34_137_PP2C; initial 0; UniProt Q9UD71 PPP1R1B; InterPro IPR015655
- D34:75: symbol D34_75; initial 0; UniProt Q9UD71 PPP1R1B
- D34:75:137_PP2A: symbol D34_75_134_PP2A; initial 0; UniProt Q9UD71 PPP1R1B; InterPro IPR006186
- D34:75:137: symbol D34_75_137; initial 0; UniProt Q9UD71 PPP1R1B
- D34:75:137_PP2AP: symbol D34_75_137_PP2AP; initial 0; UniProt Q9UD71 PPP1R1B; InterPro IPR006186
- D34:75:137_PP2B: symbol D34_75_137_PP2B; initial 0; UniProt Q9UD71 PPP1R1B
- D34:75:137_PP2C: symbol D34_75_137_PP2C; initial 0; UniProt Q9UD71 PPP1R1B; InterPro IPR015655
- D34:75_CK1: symbol D34_75_CK1; initial 0; UniProt Q99PS2; UniProt Q9UD71 PPP1R1B
- D34:75_PP2A: symbol D34_75_PP2A; initial 0; UniProt Q9UD71 PPP1R1B; InterPro IPR006186
- D34:75_PP2AP: symbol D34_75_PP2AP; initial 0; UniProt Q9UD71 PPP1R1B; InterPro IPR006186
- D34:75_PP2B: symbol D34_75_PP2B; initial 0; UniProt Q9UD71 PPP1R1B
- D34_CDK5: initial 0; UniProt Q03114 Cdk5; UniProt Q9UD71 PPP1R1B
- D34_CK1: initial 0; UniProt Q99PS2; UniProt Q9UD71 PPP1R1B
- D34_PP2B: initial 0; UniProt Q9UD71 PPP1R1B
- D75: initial 0; UniProt Q9UD71 PPP1R1B
- D75_CK1: symbol D75CK1; initial 0; UniProt Q99PS2; UniProt Q9UD71 PPP1R1B
- D75:137: symbol D75_137; initial 0; UniProt Q9UD71 PPP1R1B
- D75:137_PKA: symbol D75_137_PKA; initial 0; UniProt Q9UD71 PPP1R1B
- D75:137_PP2A: symbol D75_137_PP2A; initial 0; UniProt Q9UD71 PPP1R1B; InterPro IPR006186
- D75:137_PP2AP: symbol D75_137_PP2AP; initial 0; UniProt Q9UD71 PPP1R1B; InterPro IPR006186
- D75:137_PP2C: symbol D75_137_PP2C; initial 0; UniProt Q9UD71 PPP1R1B; InterPro IPR015655
- D75_PKA: initial 0; UniProt Q9UD71 PPP1R1B
- D75_PP2A: initial 0; UniProt Q9UD71 PPP1R1B; InterPro IPR006186
- D75_PP2AP: initial 0; UniProt Q9UD71 PPP1R1B; InterPro IPR006186
- D_CDK5: initial 0; UniProt Q03114 Cdk5; UniProt Q9UD71 PPP1R1B
- D_CK1: initial 0; UniProt Q99PS2; UniProt Q9UD71 PPP1R1B
- D_PKA: initial 0; UniProt Q9UD71 PPP1R1B
- Empty: initial 0; fixed
- PDE: initial 2e-06; InterPro IPR000396
- PDEP: initial 0; InterPro IPR000396
- PDE_PKA: initial 0
- PKA: initial 0
- PP2A: initial 2e-07; InterPro IPR006186
- PP2AP: initial 0; InterPro IPR006186
- PP2A_PKA: initial 0; InterPro IPR006186
- PP2B: initial 0
- PP2Binactive: initial 3.32e-07
- PP2BinactiveCa2: initial 0; CHEBI:29108
- PP2C: initial 1.33e-07; InterPro IPR015655
- R2C2: initial 6.64e-06; GO:0043234
- cAMP: initial 0; CHEBI:17489
- cAMP2_R2C2: initial 0; CHEBI:17489; GO:0043234
- cAMP3_R2C2: initial 0; CHEBI:17489; GO:0043234
- cAMP4_R2: initial 0; GO:0043234; CHEBI:17489
- cAMP4_R2C: initial 0; CHEBI:17489; GO:0043234
- cAMP4_R2C2: initial 0; CHEBI:17489; GO:0043234
- cAMP_PDE: initial 0; CHEBI:17489; InterPro IPR000396
- cAMP_PDEP: initial 0; CHEBI:17489; InterPro IPR000396
- cAMP_R2C2: initial 0; GO:0043234; CHEBI:17489

Reactions
1. Ca_in: Empty => Ca
   rate = Spine * k57
   GO:0006816
2. Ca_destroy: Ca => Empty
   rate = Spine * Ca * k58
   with k58 = 1.7
3. DPhospho_by_CDK5_on_75: D_CDK5 => D75 + CDK5
   rate = Spine * D_CDK5 * kcat1
   with kcat1 = 3
   EC 2.7.11.22, GO:0004693
4. D75_dephospho_by_PP2AP: D75_PP2AP => D + PP2AP
   rate = Spine * D75_PP2AP * kcat10
   with kcat10 = 24
   EC 3.1.3.16, GO:0004722
5. D137_Phospho_by_CDK5_on_75: D137_CDK5 => D75:137 + CDK5
   rate = Spine * D137_CDK5 * kcat11
   with kcat11 = 3
   EC 2.7.11.22, GO:0004693
6. D137_phospho_by_PKA_on_34: D137_PKA => D34:137 + PKA
   rate = Spine * D137_PKA * kcat12
   with kcat12 = 2.7
   EC 2.7.11.11
7. D137_dephospho_by_PP2C: D137_PP2C => D + PP2C
   rate = Spine * D137_PP2C * kcat13
   with kcat13 = 3
   EC 3.1.3.16, GO:0004722
8. D34:75_phospho_by_CK1_on_137: D34:75_CK1 => D34:75:137 + CK1
   rate = Spine * D34_75_CK1 * kcat14
   with kcat14 = 3
   EC 2.7.11.1
9. D34:75_dephospho_by_PP2A_on_75: D34:75_PP2A => D34 + PP2A
   rate = Spine * D34_75_PP2A * kcat15
   with kcat15 = 10
   EC 3.1.3.16, GO:0004722
10. D34:75_dephospho_by_PP2AP_on_75: D34:75_PP2AP => D34 + PP2AP
   rate = Spine * D34_75_PP2AP * kcat16
   with kcat16 = 24
   EC 3.1.3.16, GO:0004722
11. D34:75_dephopsho_by_PP2B_on_34: D34:75_PP2B => D75 + PP2B
   rate = Spine * D34_75_PP2B * kcat17
   with kcat17 = 4
   EC 3.1.3.16, GO:0033192
12. D34:137_phospho_by_CDK5_on_75: D34:137_CDK5 => D34:75:137 + CDK5
   rate = Spine * D34_137_CDK5 * kcat18
   with kcat18 = 3
   EC 2.7.11.22, GO:0004693
13. D34:137_dephospho_by_PP2B_on_34: D34:137_PP2B => D137 + PP2B
   rate = Spine * D34_137_PP2B * kcat19
   with kcat19 = 0.03
   EC 3.1.3.16, GO:0033192
14. D_Phospho_by_CK1_on_137: D_CK1 => D137 + CK1
   rate = Spine * kcat2 * D_CK1
   with kcat2 = 3
   EC 2.7.11.1
15. D34:137_dephospho_by_PP2C_on_137: D34:137_PP2C => D34 + PP2C
   rate = Spine * D34_137_PP2C * kcat20
   with kcat20 = 3
   EC 3.1.3.16, GO:0004722
16. D75:137_phospho_by_PKA_on_34: D75:137_PKA => D34:75:137 + PKA
   rate = Spine * D75_137_PKA * kcat21
   with kcat21 = 0
   EC 2.7.11.11
17. D75:137_dephospho_by_PP2A_on_75: D75:137_PP2A => D137 + PP2A
   rate = Spine * D75_137_PP2A * kcat22
   with kcat22 = 10
   EC 3.1.3.16, GO:0004722
18. D75:137_dephospho_by_PP2AP_on_75: D75:137_PP2AP => D137 + PP2AP
   rate = Spine * D75_137_PP2AP * kcat23
   with kcat23 = 24
   EC 3.1.3.16, GO:0004722
19. D75:137_dephospho_by_PP2C_137: D75:137_PP2C => D75 + PP2C
   rate = Spine * D75_137_PP2C * kcat24
   with kcat24 = 3
   EC 3.1.3.16, GO:0004722
20. D34:75:137_dephospho_by_PP2A_on_75: D34:75:137_PP2A => D34:137 + PP2A
   rate = Spine * D34_75_134_PP2A * kcat25
   with kcat25 = 10
   EC 3.1.3.16, GO:0004722
21. D34:75:137_dephospho_by_PP2AP_on 75: D34:75:137_PP2AP => D34:137 + PP2AP
   rate = Spine * D34_75_137_PP2AP * kcat26
   with kcat26 = 24
   EC 3.1.3.16, GO:0004722
22. D34:75:137_dephospho_by_PP2B_on_34: D34:75:137_PP2B => D75:137 + PP2B
   rate = Spine * D34_75_137_PP2B * kcat27
   with kcat27 = 0.03
   EC 3.1.3.16, GO:0033192
23. D34:75:137_dephospho_by_PP2C_on_137: D34:75:137_PP2C => D34:75 + PP2C
   rate = Spine * D34_75_137_PP2C * kcat28
   with kcat28 = 3
   EC 3.1.3.16, GO:0004722
24. CK1P_dephospho_by_PP2B: CK1P_PP2B => CK1 + PP2B
   rate = Spine * CK1P_PP2B * kcat29
   with kcat29 = 6
   EC 3.1.3.16, GO:0033192
25. D_Phospho_by_PKA_on_34: D_PKA => D34 + PKA
   rate = Spine * D_PKA * kcat3
   with kcat3 = 2.7
   EC 2.7.11.11, GO:0004691
26. CK1_phosphorylation: CK1 => CK1P
   rate = Spine * CK1 * kcat30
   with kcat30 = 1
   EC 2.7.11.1
27. PDE_phospho_by_PKA: PDE_PKA => PDEP + PKA
   rate = Spine * PDE_PKA * kcat31
   with kcat31 = 9
   EC 2.7.11.11, GO:0004691
28. PDEP_dephospho: PDEP => PDE
   rate = Spine * PDEP * kcat32
   with kcat32 = 0.1
   EC 3.1.3.16
29. PP2A_phospho_by_PKA: PP2A_PKA => PP2AP + PKA
   rate = Spine * PP2A_PKA * kcat33
   with kcat33 = 4
   EC 2.7.11.11, GO:0004691
30. PP2AP_dephospho: PP2AP => PP2A
   rate = Spine * PP2AP * kcat34
   with kcat34 = 5
   EC 3.1.3.16
31. D34_Phospho_by_CDK5_on_75: D34_CDK5 => D34:75 + CDK5
   rate = Spine * D34_CDK5 * kcat4
   with kcat4 = 3
   EC 2.7.11.22, GO:0004693
32. cAMP_PDE_degradation: cAMP_PDE => AMP + PDE
   rate = Spine * cAMP_PDE * kcat44
   with kcat44 = 10
   GO:0006198, GO:0004112
33. cAMP_PDEP_degradation: cAMP_PDEP => AMP + PDEP
   rate = Spine * cAMP_PDEP * kcat45
   with kcat45 = 20
   GO:0006198
34. D34_Phospho_by_CK1_on_137: D34_CK1 => D34:137 + CK1
   rate = Spine * D34_CK1 * kcat5
   with kcat5 = 3
   EC 2.7.11.1
35. D34_Dephospho_by_PP2B: D34_PP2B => D + PP2B
   rate = Spine * D34_PP2B * kcat6
   with kcat6 = 4
   EC 3.1.3.16, GO:0033192
36. D75_Phospho_by_CK1_on_137: D75_CK1 => CK1 + D75:137
   rate = Spine * D75CK1 * kcat7
   with kcat7 = 3
   EC 2.7.11.1
37. D75_Phospho_by_PKA_on_34: D75_PKA => D34:75 + PKA
   rate = Spine * D75_PKA * kcat8
   with kcat8 = 0
   EC 2.7.11.11
38. D75_dephospho_by_PP2A: D75_PP2A => D + PP2A
   rate = Spine * D75_PP2A * kcat9
   with kcat9 = 10
   EC 3.1.3.16, GO:0004722
39. D_CDK5_unbinding: D_CDK5 => D + CDK5
   rate = Spine * D_CDK5 * koff1
   with koff1 = 12
40. D75_PP2AP_unbinding: D75_PP2AP => D75 + PP2AP
   rate = Spine * D75_PP2AP * koff10
   with koff10 = 40
41. D137_CDK5_unbinding: D137_CDK5 => D137 + CDK5
   rate = Spine * D137_CDK5 * koff11
   with koff11 = 12
42. D137_PKA_unbinding: D137_PKA => D137 + PKA
   rate = Spine * D137_PKA * koff12
   with koff12 = 10.8
43. D137_PP2C_unbinding: D137_PP2C => D137 + PP2C
   rate = Spine * D137_PP2C * koff13
   with koff13 = 12
44. D34:75_CK1_unbinding: D34:75_CK1 => D34:75 + CK1
   rate = Spine * D34_75_CK1 * koff14
   with koff14 = 12
45. D34:75_PP2A_unbinding: D34:75_PP2A => D34:75 + PP2A
   rate = Spine * D34_75_PP2A * koff15
   with koff15 = 24
46. D34:75_PP2AP_unbinding: D34:75_PP2AP => D34:75 + PP2AP
   rate = Spine * D34_75_PP2AP * koff16
   with koff16 = 40
47. D34:75_PP2B_unbinding: D34:75_PP2B => D34:75 + PP2B
   rate = Spine * D34_75_PP2B * koff17
   with koff17 = 1600
48. D34:137_CDK5_unbinding: D34:137_CDK5 => D34:137 + CDK5
   rate = Spine * D34_137_CDK5 * koff18
   with koff18 = 12
49. D34:137_PP2B_unbinding: D34:137_PP2B => D34:137 + PP2B
   rate = Spine * D34_137_PP2B * koff19
   with koff19 = 0.12
50. D_CDK1_unbinding: D_CK1 => D + CK1
   rate = Spine * koff2 * D_CK1
   with koff2 = 12
51. D34:137_PP2C_unbinding: D34:137_PP2C => D34:137 + PP2C
   rate = Spine * D34_137_PP2C * koff20
   with koff20 = 12
52. D75:137_PKA_unbinding: D75:137_PKA => D75:137 + PKA
   rate = Spine * D75_137_PKA * koff21
   with koff21 = 10.8
53. D75:137_PP2A_unbinding: D75:137_PP2A => D75:137 + PP2A
   rate = Spine * D75_137_PP2A * koff22
   with koff22 = 24
54. D75:137_PP2AP_unbinding: D75:137_PP2AP => D75:137 + PP2AP
   rate = Spine * D75_137_PP2AP * koff23
   with koff23 = 40
55. D75:137_PP2C_unbinding: D75:137_PP2C => D75:137 + PP2C
   rate = Spine * D75_137_PP2C * koff24
   with koff24 = 12
56. D34:75:137_PP2A_unbinding: D34:75:137_PP2A => D34:75:137 + PP2A
   rate = Spine * D34_75_134_PP2A * koff25
   with koff25 = 24
57. D34:75:137_PP2AP_unbinding: D34:75:137_PP2AP => D34:75:137 + PP2AP
   rate = Spine * D34_75_137_PP2AP * koff26
   with koff26 = 40
58. D34:75:137_PP2B_unbinding: D34:75:137_PP2B => D34:75:137 + PP2B
   rate = Spine * D34_75_137_PP2B * koff27
   with koff27 = 120
59. D34:75:137_PP2C_unbinding: D34:75:137_PP2C => D34:75:137 + PP2C
   rate = Spine * D34_75_137_PP2C * koff28
   with koff28 = 12
60. CK1P_PP2B_unbinding: CK1P_PP2B => CK1P + PP2B
   rate = Spine * CK1P_PP2B * koff29
   with koff29 = 24
61. D_PKA_unbinding: D_PKA => D + PKA
   rate = Spine * D_PKA * koff3
   with koff3 = 10.8
62. PDE_PKA_unbinding: PDE_PKA => PDE + PKA
   rate = Spine * PDE_PKA * koff31
   with koff31 = 36
63. PP2A_PKA_unbinding: PP2A_PKA => PP2A + PKA
   rate = Spine * PP2A_PKA * koff33
   with koff33 = 16
64. PP2BinactiveCa2_Ca_unbinding: PP2BinactiveCa2 => PP2Binactive + 2 Ca
   rate = Spine * PP2BinactiveCa2 * koff35
   with koff35 = 1
65. PP2B_inactivation: PP2B => PP2BinactiveCa2 + 2 Ca
   rate = Spine * PP2B * koff36
   with koff36 = 1
66. cAMP_R2C2_unbinding: cAMP_R2C2 => R2C2 + cAMP
   rate = Spine * cAMP_R2C2 * koff37
   with koff37 = 33
67. cAMP2_R2C2_unbinding: cAMP2_R2C2 => cAMP_R2C2 + cAMP
   rate = Spine * cAMP2_R2C2 * koff38
   with koff38 = 33
68. cAMP3_R2C2_unbinding: cAMP3_R2C2 => cAMP2_R2C2 + cAMP
   rate = Spine * cAMP3_R2C2 * koff39
   with koff39 = 110
69. D34_CDK5_unbinding: D34_CDK5 => D34 + CDK5
   rate = Spine * D34_CDK5 * koff4
   with koff4 = 12
   GO:0019901
70. cAMP4_R2C2_unbinding: cAMP4_R2C2 => cAMP3_R2C2 + cAMP
   rate = Spine * cAMP4_R2C2 * koff40
   with koff40 = 32.5
71. cAMP4_R2C2_PKA_unbinding: cAMP4_R2C2 => cAMP4_R2C + PKA
   rate = Spine * cAMP4_R2C2 * koff41
   with koff41 = 60
72. cAMP_PDE_unbinding: cAMP_PDE => cAMP + PDE
   rate = Spine * cAMP_PDE * koff44
   with koff44 = 40
73. cAMP_PDEP_unbinding: cAMP_PDEP => cAMP + PDEP
   rate = Spine * cAMP_PDEP * koff45
   with koff45 = 80
74. D34_CK1_unbinding: D34_CK1 => D34 + CK1
   rate = Spine * D34_CK1 * koff5
   with koff5 = 12
75. D34_PP2B_unbinding: D34_PP2B => D34 + PP2B
   rate = Spine * D34_PP2B * koff6
   with koff6 = 16
76. D75_CK1_unbinding: D75_CK1 => D75 + CK1
   rate = Spine * D75CK1 * koff7
   with koff7 = 12
77. D75_PKA_unbinding: D75_PKA => D75 + PKA
   rate = Spine * D75_PKA * koff8
   with koff8 = 10.8
78. D75_PP2A_unbinding: D75_PP2A => D75 + PP2A
   rate = Spine * D75_PP2A * koff9
   with koff9 = 24
79. D_CDK5_binding: D + CDK5 => D_CDK5
   rate = Spine * kon1 * D * CDK5
   with kon1 = 5.6e+06
   GO:0019901
80. D75_PP2AP_binding: D75 + PP2AP => D75_PP2AP
   rate = Spine * D75 * PP2AP * kon10
   with kon10 = 1.7e+07
   GO:0051721
81. D137_CDK5_binding: D137 + CDK5 => D137_CDK5
   rate = Spine * D137 * CDK5 * kon11
   with kon11 = 5.6e+06
   GO:0019901
82. D137_PKA_binding: D137 + PKA => D137_PKA
   rate = Spine * D137 * PKA * kon12
   with kon12 = 5.6e+06
   GO:0034236
83. D137_PP2C_binding: D137 + PP2C => D137_PP2C
   rate = Spine * D137 * PP2C * kon13
   with kon13 = 7.5e+06
   GO:0019903
84. D34:75_CK1_binding: D34:75 + CK1 => D34:75_CK1
   rate = Spine * D34_75 * CK1 * kon14
   with kon14 = 4.4e+06
   GO:0019901
85. D34:75_PP2A_binding: D34:75 + PP2A => D34:75_PP2A
   rate = Spine * D34_75 * PP2A * kon15
   with kon15 = 3.8e+06
   GO:0051721
86. D34:75_PP2AP_binding: D34:75 + PP2AP => D34:75_PP2AP
   rate = Spine * D34_75 * PP2AP * kon16
   with kon16 = 1.7e+07
   GO:0051721
87. D34:75_PP2B_binding: D34:75 + PP2B => D34:75_PP2B
   rate = Spine * D34_75 * PP2B * kon17
   with kon17 = 1e+07
   GO:0030346
88. D34:137_CDK5_binding: D34:137 + CDK5 => D34:137_CDK5
   rate = Spine * D34_137 * CDK5 * kon18
   with kon18 = 5.6e+06
   GO:0019901
89. D34:137_PP2B_binding: D34:137 + PP2B => D34:137_PP2B
   rate = Spine * D34_137 * PP2B * kon19
   with kon19 = 75000
   GO:0030346
90. DCDK1_binding: D + CK1 => D_CK1
   rate = Spine * D * CK1 * kon2
   with kon2 = 4.4e+06
   GO:0019901
91. D34:137_PP2C_binding: D34:137 + PP2C => D34:137_PP2C
   rate = Spine * D34_137 * PP2C * kon20
   with kon20 = 7.5e+06
   GO:0019903
92. D75:137_PKA_binding: D75:137 + PKA => D75:137_PKA
   rate = Spine * D75_137 * PKA * kon21
   with kon21 = 5.6e+06
   GO:0034236
93. D75:137_PP2A_binding: D75:137 + PP2A => D75:137_PP2A
   rate = Spine * D75_137 * PP2A * kon22
   with kon22 = 3.8e+06
   GO:0051721
94. D75:137_PP2AP_binding: D75:137 + PP2AP => D75:137_PP2AP
   rate = Spine * D75_137 * PP2AP * kon23
   with kon23 = 1.7e+07
   GO:0051721
95. D75:137_PP2C_binding: D75:137 + PP2C => D75:137_PP2C
   rate = Spine * D75_137 * PP2C * kon24
   with kon24 = 7.5e+06
   GO:0019903
96. D34:75:137_PP2A_binding: D34:75:137 + PP2A => D34:75:137_PP2A
   rate = Spine * D34_75_137 * PP2A * kon25
   with kon25 = 3.8e+06
   GO:0051721
97. D34:75:137_PP2AP_binding: D34:75:137 + PP2AP => D34:75:137_PP2AP
   rate = Spine * D34_75_137 * PP2AP * kon26
   with kon26 = 1.7e+07
   GO:0051721
98. D34:75:137_PP2B_binding: D34:75:137 + PP2B => D34:75:137_PP2B
   rate = Spine * D34_75_137 * PP2B * kon27
   with kon27 = 75000
   GO:0030346
99. D34:75:137_PP2C_binding: D34:75:137 + PP2C => D34:75:137_PP2C
   rate = Spine * D34_75_137 * PP2C * kon28
   with kon28 = 7.5e+06
   GO:0019903
100. CK1P_PP2B_binding: CK1P + PP2B => CK1P_PP2B
   rate = Spine * CK1P * PP2B * kon29
   with kon29 = 3e+07
   GO:0030346
101. D_PKA_binding: D + PKA => D_PKA
   rate = Spine * D * PKA * kon3
   with kon3 = 5.6e+06
   GO:0034236
102. PDE_PKA_binding: PDE + PKA => PDE_PKA
   rate = Spine * PDE * PKA * kon31
   with kon31 = 6e+06
   GO:0034236
103. PP2A_PKA_binding: PP2A + PKA => PP2A_PKA
   rate = Spine * PP2A * PKA * kon33
   with kon33 = 1e+07
   GO:0034236
104. PP2Binactive_Ca_binding: PP2Binactive + 2 Ca => PP2BinactiveCa2
   rate = Spine * PP2Binactive * Ca * Ca * kon35
   with kon35 = 1e+15
   GO:0005509
105. PP2B_activation: PP2BinactiveCa2 + 2 Ca => PP2B
   rate = Spine * PP2BinactiveCa2 * Ca * Ca * kon36
   with kon36 = 3e+15
   GO:0005509
106. R2C2_cAMP_binding: R2C2 + cAMP => cAMP_R2C2
   rate = Spine * R2C2 * cAMP * kon37
   with kon37 = 5.4e+07
   GO:0034237, GO:0030552
107. cAMP_R2C2_binding_by_cAMP: cAMP_R2C2 + cAMP => cAMP2_R2C2
   rate = Spine * cAMP_R2C2 * cAMP * kon38
   with kon38 = 5.4e+07
   GO:0034237, GO:0030552
108. cAMP2_R2C2_binding_by_cAMP: cAMP2_R2C2 + cAMP => cAMP3_R2C2
   rate = Spine * cAMP2_R2C2 * cAMP * kon39
   with kon39 = 7.5e+07
   GO:0034237, GO:0030552
109. D34_CDK5_binding: D34 + CDK5 => D34_CDK5
   rate = Spine * D34 * CDK5 * kon4
   with kon4 = 5.6e+06
   GO:0019901
110. cAMP3_R2C2_binding_by_cAMP: cAMP3_R2C2 + cAMP => cAMP4_R2C2
   rate = Spine * cAMP3_R2C2 * cAMP * kon40
   with kon40 = 7.5e+07
   GO:0034237, GO:0030552
111. cAMP4_R2C_PKA_binding: cAMP4_R2C + PKA => cAMP4_R2C2
   rate = Spine * cAMP4_R2C * PKA * kon41
   with kon41 = 1.8e+07
   GO:0034236, GO:0034237
112. cAMP4_R2_PKA_binding: cAMP4_R2 + PKA => cAMP4_R2C
   rate = Spine * cAMP4_R2 * PKA * kon42
   with kon42 = 1.8e+07
   GO:0034236, GO:0034237
113. cAMP4_R2C_PKA_unbinding: cAMP4_R2C => cAMP4_R2 + PKA
   rate = Spine * cAMP4_R2C * kon43
   with kon43 = 60
114. cAMP_PDE_binding: cAMP + PDE => cAMP_PDE
   rate = Spine * cAMP * PDE * kon44
   with kon44 = 2.52e+06
   GO:0030552
115. cAMP_PDEP_binding: cAMP + PDEP => cAMP_PDEP
   rate = Spine * cAMP * PDEP * kon45
   with kon45 = 5.04e+06
   GO:0030552, GO:0004112
116. D34_CK1_binding: D34 + CK1 => D34_CK1
   rate = Spine * D34 * CK1 * kon5
   with kon5 = 4.4e+06
   GO:0019901
117. D34_PP2B_binding: D34 + PP2B => D34_PP2B
   rate = Spine * D34 * PP2B * kon6
   with kon6 = 1e+07
   GO:0030346
118. D75_CK1_binding: D75 + CK1 => D75_CK1
   rate = Spine * D75 * CK1 * kon7
   with kon7 = 4.4e+06
   GO:0019901
119. D75_PKA_binding: D75 + PKA => D75_PKA
   rate = Spine * D75 * PKA * kon8
   with kon8 = 5.6e+06
   GO:0034236
120. D75_PP2A_binding: D75 + PP2A => D75_PP2A
   rate = Spine * D75 * PP2A * kon9
   with kon9 = 3.8e+06
   GO:0051721

Parameters
cAMP_Ca_delay = 50; cAMP_delay = 400; k57 (ca_in) = 2.5e-08; kon_high = 6.6e-06; kon_low = 2.5e-08; spike_duration = 2; spike_interval = 2

Events
- ca_off7: when time >= cAMP_delay + cAMP_Ca_delay + spike_duration + 6 * (spike_interval + spike_duration), set k57 = kon_low
- ca_off3: when time >= cAMP_delay + cAMP_Ca_delay + spike_duration + 2 * (spike_interval + spike_duration), set k57 = kon_low
- ca_off10: when time >= cAMP_delay + cAMP_Ca_delay + spike_duration + 9 * (spike_interval + spike_duration), set k57 = kon_low
- ca_off2: when time >= cAMP_delay + cAMP_Ca_delay + spike_duration + 1 * (spike_interval + spike_duration), set k57 = kon_low
- ca_off9: when time >= cAMP_delay + cAMP_Ca_delay + spike_duration + 8 * (spike_interval + spike_duration), set k57 = kon_low
- ca_on10: when time >= cAMP_delay + cAMP_Ca_delay + 9 * (spike_duration + spike_interval), set k57 = kon_high
- ca_off8: when time >= cAMP_delay + cAMP_Ca_delay + spike_duration + 7 * (spike_interval + spike_duration), set k57 = kon_low
- ca_on9: when time >= cAMP_delay + cAMP_Ca_delay + 8 * (spike_duration + spike_interval), set k57 = kon_high
- ca_on7: when time >= cAMP_delay + cAMP_Ca_delay + 6 * (spike_duration + spike_interval), set k57 = kon_high
- ca_on8: when time >= cAMP_delay + cAMP_Ca_delay + 7 * (spike_duration + spike_interval), set k57 = kon_high
- ca_on4: when time >= cAMP_delay + cAMP_Ca_delay + 3 * (spike_duration + spike_interval), set k57 = kon_high
- ca_on6: when time >= cAMP_delay + cAMP_Ca_delay + 5 * (spike_duration + spike_interval), set k57 = kon_high
- ca_on2: when time >= cAMP_delay + cAMP_Ca_delay + 1 * (spike_duration + spike_interval), set k57 = kon_high
- ca_off: when time >= cAMP_delay + cAMP_Ca_delay + spike_duration, set k57 = kon_low
- ca_on1: when time >= cAMP_delay + cAMP_Ca_delay, set k57 = kon_high
- cAMP_pulse: when time >= cAMP_delay, set cAMP = 6.6e-06
- ca_on5: when time >= cAMP_delay + cAMP_Ca_delay + 4 * (spike_duration + spike_interval), set k57 = kon_high
- ca_off5: when time >= cAMP_delay + cAMP_Ca_delay + spike_duration + 4 * (spike_interval + spike_duration), set k57 = kon_low
- ca_off4: when time >= cAMP_delay + cAMP_Ca_delay + spike_duration + 3 * (spike_interval + spike_duration), set k57 = kon_low
- ca_off6: when time >= cAMP_delay + cAMP_Ca_delay + spike_duration + 5 * (spike_interval + spike_duration), set k57 = kon_low
- Ca_on3: when time >= cAMP_delay + cAMP_Ca_delay + 2 * (spike_duration + spike_interval), set k57 = kon_high